# cobalt-precorrin 5A hydrolase / cobalt-factor III methyltransferase / precorrin-3B C17-methyltransferase
KEGG ortholog K13541
Symbol: cbiGH-cobJ
EC: 3.7.1.12, 2.1.1.272, 2.1.1.131

[Reactions catalysed]
S-Adenosyl-L-methionine + Precorrin 3B <=> S-Adenosyl-L-homocysteine + Precorrin 4 (R05180)
Cobalt-precorrin 3 + S-Adenosyl-L-methionine <=> Cobalt-precorrin 4 + S-Adenosyl-L-homocysteine (R05809)
Cobalt-precorrin 5A + H2O <=> Cobalt-precorrin 5B + Acetaldehyde (R07772)
S-Adenosyl-L-methionine + Cobalt-factor III + Reduced acceptor <=> S-Adenosyl-L-homocysteine + Cobalt-precorrin 4 + Acceptor (R11580)

[Pathways]
Porphyrin metabolism (map00860)
Metabolic pathways (map01100)
Biosynthesis of cofactors (map01240)

[Modules]
Cobalamin biosynthesis, anaerobic, uroporphyrinogen III => sirohydrochlorin => cobyrinate a,c-diamide (M00924)
Cobalamin biosynthesis, aerobic, uroporphyrinogen III => precorrin 2 => cobyrinate a,c-diamide (M00925)

[Functional classification]
Enzymes > 2. Transferases > 2.1  Transferring one-carbon groups > 2.1.1  Methyltransferases > 2.1.1.131  precorrin-3B C17-methyltransferase
Enzymes > 2. Transferases > 2.1  Transferring one-carbon groups > 2.1.1  Methyltransferases > 2.1.1.272  cobalt-factor III methyltransferase
Enzymes > 3. Hydrolases > 3.7  Acting on carbon-carbon bonds > 3.7.1  In ketonic substances > 3.7.1.12  cobalt-precorrin 5A hydrolase

[Genes in model organisms]
Pseudomonas aeruginosa PAO1: cobJ
Synechocystis sp. PCC 6803: cbiH

[Cross-references]
COG: COG2073 COG1010
GO: 0043779 0030789
